Relations of Homo sapiens 1-alkyl-sn-glycerol 3-phosphate(2-) in Recon X, through Pathway Commons
The pairs below are inferred automatically from reactions and complexes. Any citations are for those, not for the pair itself.

1-alkyl-sn-glycerol 3-phosphate(2-) is produced from 1-alkyl-2-acetyl-sn-glycerol 3-phosphate(2-); 1-alkyl-sn-glycero-3-phosphocholine; 1-alkylglycerone 3-phosphate(2-) [PMID 3615425]; coenzyme A(4-).
1-alkyl-sn-glycerol 3-phosphate(2-) is used to produce 1-alkyl-2-acetyl-sn-glycerol 3-phosphate(2-); 1-alkyl-sn-glycero-3-phosphocholine; 1-alkylglycerone 3-phosphate(2-) [PMID 3615425]; coenzyme A(4-).
1-alkyl-sn-glycerol 3-phosphate(2-) reacts with acetyl-CoA(4-); choline.